3-Hydroxybutyryl-CoA (cpd16898) in ModelSEED biochemistry

formula C25H39N7O18P3S, charge -3, mass 850.0

Formed in:
- H2O + H+ + Crotonyl-CoA <=> 3-Hydroxybutyryl-CoA (rxn13420)
Consumed in:
- NAD + 3-Hydroxybutyryl-CoA <=> NADH + 2 H+ + Acetoacetyl-CoA (rxn13421)